Reaction: cocaine = 1-methylpyrrolinium + benzoate
Not balanced or not checked.

The same reaction in each source database:
- KEGG: 1-Methylpyrrolinium + Benzoate <=> Cocaine
- ModelSEED: Benzoate + 1-Methylpyrrolinium = Cocaine

Names: R06727

Source identifiers: KEGG R06727, ModelSEED rxn04558
MetaNetX MNXR110487
